Organism: Homo sapiens

Regulation collected from pathway and interaction resources:
CREBBP (Histone lysine acetyltransferase CREBBP) activates [this gene product] [ACSN, BioGRID, DIP, DOMINO, HINT, HPRD, Lit-BM-17, NetPath, SIGNOR, SPIKE, Wang, iPTMnet; PMID 9829964, 12198160, 18599546, 27789289, 36477795, 16799563, 7913207, 17476304, 10848610, 10866654, 11259575, 12196545, 15073328, 15454081, 15585582, 15691881, 16007092, 17209043, 17707401, 20541704, 23651431, 7870179, 8028671, 8413673, 8663317, 9413984, 9786917, 11313407, 11564156, 12933667, 20403362, 11123304]
AKT1 (RAC-alpha serine/threonine-protein kinase) activates [this gene product] [ACSN, Cui2007, HPRD, NetPath, PhosphoPoint, PhosphoSite, Reactome, SIGNOR, SPIKE, Wang, iPTMnet, phosphoELM; PMID 10217147, 11463845, 11756412, 16680151, 17646672, 17680028, 19216069, 20214616, 20398329, 20452955, 9829964, 11018520, 11160957, 11175347, 11698596, 11909979, 11969286, 12235136, 12356771, 15733869, 7958915, 8688081, 8887554, 9528766, 9687510, 12519783, 15725726]
RPS6KA5 (Ribosomal protein S6 kinase alpha-5) activates [this gene product] [ACSN, BioGRID, CA1, Cui2007, HINT, HPRD, HPRD-phos, KEGG, KEGG-MEDICUS, Macrophage, NCI-PID, PhosphoPoint, PhosphoSite, RLIMS-P, Reactome, SIGNOR, SPIKE, SignaLink3, Wang, iPTMnet, phosphoELM; PMID 15187187, 17158541, 9687510, 9873047, 11500364, 11018520, 11909979, 16223362, 11160957, 11175347, 11698596, 11969286, 12235136, 12356771, 15733869, 7958915, 8688081, 8887554, 9528766, 9829964, 18813292, 12763014, 28593137, 9792677, 18988627, 23331499]
PRKACA (cAMP-dependent protein kinase catalytic subunit alpha) activates [this gene product] [CA1, Cui2007, HINT, HPRD, KEGG, NCI-PID, PhosphoSite, Reactome, SIGNOR, Wang, phosphoELM; PMID 2875459, 2885756, 11500364, 12805224, 37501933, 11018520, 11160957, 11175347, 11698596, 11909979, 11969286, 12235136, 12356771, 15733869, 7958915, 8688081, 8887554, 9528766, 9687510, 9829964, 12763014, 8336722, 15568017, 21902831]
CAMK4 (Calcium/calmodulin-dependent protein kinase type IV) activates [this gene product] [CA1, Cui2007, HPRD, KEGG, KEGG-MEDICUS, PhosphoNetworks, PhosphoPoint, PhosphoSite, REACH, RLIMS-P, SIGNOR, Wang, iPTMnet, phosphoELM; PMID 11970865, 7958915, 8195196, 11018520, 11160957, 11175347, 11698596, 11909979, 11969286, 12235136, 12356771, 15733869, 8688081, 8887554, 9528766, 9687510, 9829964, 12835716, 17389598, 32460794, 7864890]
RPS6KA1 (Ribosomal protein S6 kinase alpha-1) activates [this gene product] [CA1, Cui2007, HPRD, NCI-PID, PhosphoPoint, PhosphoSite, Reactome, SIGNOR, SPIKE, Wang, iPTMnet, phosphoELM; PMID 8688081, 11175347, 12235136, 9687510, 9829964, 11018520, 11160957, 11698596, 11909979, 11969286, 12356771, 15733869, 7958915, 8887554, 9528766, 10558990, 11335727, 11532940, 11544482, 15138267, 17145710]
RPS6KA4 (Ribosomal protein S6 kinase alpha-4) activates [this gene product] [ACSN, Cui2007, HPRD, KEGG-MEDICUS, Macrophage, NCI-PID, PhosphoPoint, PhosphoSite, SIGNOR, SPIKE, SignaLink3, Wang, iPTMnet, phosphoELM; PMID 15187187, 17158541, 11175347, 8688081, 9687510, 9792677, 9829964, 11018520, 11160957, 11698596, 11909979, 11969286, 12235136, 12356771, 15733869, 7958915, 8887554, 9528766, 18813292, 17668895, 23331499]
MAPK14 (Mitogen-activated protein kinase 14) inhibits (majority of sources) or activates [this gene product] [HPRD, KEGG-MEDICUS, NCI-PID, PhosphoNetworks, PhosphoPoint, PhosphoSite, SPIKE, SignaLink3, Wang, phosphoELM; PMID 11377386, 11018520, 11160957, 11175347, 11698596, 11909979, 11969286, 12235136, 12356771, 15733869, 7958915, 8688081, 8887554, 9528766, 9687510, 9829964, 11335727, 11532940, 16189514, 23532963]
CAMK2A (Calcium/calmodulin-dependent protein kinase type II subunit alpha) inhibits (majority of sources) or activates [this gene product] [CA1, Cui2007, KEGG-MEDICUS, PhosphoPoint, PhosphoSite, SIGNOR, Wang, iPTMnet; PMID 1646483, 7958915, 11018520, 11160957, 11175347, 11698596, 11909979, 11969286, 12235136, 12356771, 15733869, 8688081, 8887554, 9528766, 9687510, 9829964, 11013247, 11970864, 9668047]
MAPKAPK2 (MAP kinase-activated protein kinase 2) activates [this gene product] [HPRD, NCI-PID, PhosphoPoint, PhosphoSite, Reactome, SIGNOR, SPIKE, Wang, iPTMnet, phosphoELM; PMID 8887554, 11018520, 11160957, 11175347, 11698596, 11909979, 11969286, 12235136, 12356771, 15733869, 7958915, 8688081, 9528766, 9687510, 9829964, 17389598, 20626350, 10679065]
RPS6KA3 (Ribosomal protein S6 kinase alpha-3) activates [this gene product] [Cui2007, HPRD, HPRD-phos, NCI-PID, NetworKIN, PhosphoNetworks, PhosphoPoint, PhosphoSite, Reactome, SIGNOR, Wang, iPTMnet, phosphoELM; PMID 11160957, 11175347, 8688081, 9687510, 9829964, 11018520, 11698596, 11909979, 11969286, 12235136, 12356771, 15733869, 17570479, 7958915, 8887554, 9528766, 1545823, 9770464]
SGK1 (Serine/threonine-protein kinase Sgk1) activates [this gene product] [HPRD, HPRD-phos, PhosphoPoint, PhosphoSite, REACH, SPIKE, Wang, iPTMnet, phosphoELM; PMID 15733869, 11018520, 11160957, 11175347, 11698596, 11909979, 11969286, 12235136, 12356771, 7958915, 8688081, 8887554, 9528766, 9687510, 9829964, 18088355]
CAMK2B (Calcium/calmodulin-dependent protein kinase type II subunit beta) activates [this gene product] [Cui2007, KEGG-MEDICUS, PhosphoPoint, PhosphoSite, Wang; PMID 11018520, 11160957, 11175347, 11698596, 11909979, 11969286, 12235136, 12356771, 15733869, 7958915, 8688081, 8887554, 9528766, 9687510, 9829964]
CAMK2D (Calcium/calmodulin-dependent protein kinase type II subunit delta) activates [this gene product] [KEGG-MEDICUS, PhosphoPoint, PhosphoSite, Wang, iPTMnet; PMID 11018520, 11160957, 11175347, 11698596, 11909979, 11969286, 12235136, 12356771, 15733869, 7958915, 8688081, 8887554, 9528766, 9687510, 9829964]
CAMK2G (Calcium/calmodulin-dependent protein kinase type II subunit gamma) activates [this gene product] [KEGG-MEDICUS, PhosphoPoint, PhosphoSite, Wang; PMID 11018520, 11160957, 11175347, 11698596, 11909979, 11969286, 12235136, 12356771, 15733869, 7958915, 8688081, 8887554, 9528766, 9687510, 9829964]
DYRK3 (Dual specificity tyrosine-phosphorylation-regulated kinase 3) acts on [this gene product] [HPRD, PhosphoNetworks, PhosphoPoint, PhosphoSite, phosphoELM; PMID 11018520, 11160957, 11175347, 11698596, 11909979, 11969286, 12235136, 12356771, 15733869, 7958915, 8688081, 8887554, 9528766, 9687510, 9829964]
PRKG1 (cGMP-dependent protein kinase 1) acts on [this gene product] [HPRD, PhosphoPoint, PhosphoSite, SIGNOR, iPTMnet, phosphoELM; PMID 11175347, 8688081, 9687510, 9829964, 11018520, 11160957, 11698596, 11909979, 11969286, 12235136, 12356771, 15733869, 7958915, 8887554, 9528766]
RPS6KA2 (Ribosomal protein S6 kinase alpha-2) activates [this gene product] [Cui2007, HPRD, HPRD-phos, PhosphoNetworks, PhosphoPoint, PhosphoSite, Reactome, Wang, iPTMnet, phosphoELM; PMID 11175347, 11698596, 8688081, 9687510, 9829964, 11018520, 11160957, 11909979, 11969286, 12235136, 12356771, 15733869, 7958915, 8887554, 9528766]
SGK2 (Serine/threonine-protein kinase Sgk2) acts on [this gene product] [HPRD, PhosphoPoint, PhosphoSite, phosphoELM; PMID 11018520, 11160957, 11175347, 11698596, 11909979, 11969286, 12235136, 12356771, 15733869, 7958915, 8688081, 8887554, 9528766, 9687510, 9829964]
SGK3 (Serine/threonine-protein kinase Sgk3) acts on [this gene product] [HPRD, PhosphoPoint, PhosphoSite, phosphoELM; PMID 11018520, 11160957, 11175347, 11698596, 11909979, 11969286, 12235136, 12356771, 15733869, 7958915, 8688081, 8887554, 9528766, 9687510, 9829964]
AKT2 (RAC-beta serine/threonine-protein kinase) activates [this gene product] [ACSN, Reactome, SIGNOR, Wang, iPTMnet; PMID 10217147, 11463845, 11756412, 16680151, 17646672, 17680028, 19216069, 20214616, 20398329, 20452955, 9829964]
AKT3 (RAC-gamma serine/threonine-protein kinase) activates [this gene product] [ACSN, Reactome, SIGNOR, iPTMnet; PMID 10217147, 11463845, 11756412, 16680151, 17646672, 17680028, 19216069, 20214616, 20398329, 20452955, 9829964]
ATM (Serine-protein kinase ATM) inhibits [this gene product] [BEL-Large-Corpus, HINT, HPRD, PhosphoPoint, PhosphoSite, SIGNOR, SPIKE, Sparser, Wang, iPTMnet, phosphoELM; PMID 15073328, 17209043, 16293623, 15212693, 19115993, 23642045, 32577618, 17525332]
CAMK1 (Calcium/calmodulin-dependent protein kinase type 1) activates [this gene product] [CA1, Cui2007, KEGG-MEDICUS, Wang, dbPTM; PMID 1646483, 15733869, 7608156, 8065343, 9770464, 9829964]
JUN (Transcription factor Jun) activates [this gene product] [BioGRID, CA1, Cui2007, HINT, InnateDB, Wang; PMID 2138276, 1827203, 8290251, 18641343, 25609649]
CREM (cAMP-responsive element modulator) inhibits [this gene product] [BioGRID, CA1, Cui2007, HPRD, SPIKE, Wang; PMID 22531917, 1847666, 7809053, 16189514]
NR3C1 (Glucocorticoid receptor) inhibits [this gene product] [BioGRID, HPRD, SPIKE, Wang; PMID 20203101, 8449898, 7621901, 16713569]
ATR (Serine/threonine-protein kinase ATR) inhibits (majority of sources) or activates [this gene product] [HPRD, PhosphoPoint, PhosphoSite, SIGNOR, SPIKE, Wang, iPTMnet, phosphoELM; PMID 15073328, 16293623, 17145710]
HIPK2 (Homeodomain-interacting protein kinase 2) activates [this gene product] [PhosphoSite, SIGNOR, Sparser, dbPTM, iPTMnet; PMID 20573984, 32577618, 19690332]
TSSK4 (Testis-specific serine/threonine-protein kinase 4) activates [this gene product] [HINT, HPRD, IntAct, Lit-BM-17, PhosphoSite, SIGNOR, SPIKE, Wang, iPTMnet, phosphoELM; PMID 15964553, 21988832, 17145710]
CDK1 (Cyclin-dependent kinase 1) acts on [this gene product] [BioGRID, HINT, PhosphoSite; PMID 23814058, 24413556]
CRTC2 (CREB-regulated transcription coactivator 2) activates [this gene product] [HuRI, SIGNOR, SPIKE; PMID 26652733, 20730097]
CSNK1A1 (Casein kinase I isoform alpha) activates [this gene product] [HPRD, PhosphoSite, SIGNOR, SPIKE, iPTMnet, phosphoELM; PMID 17209043, 9931297]
CSNK2A1+CSNK2B complex activates (majority of sources) or inhibits [this gene product] [SPIKE; PMID 17209043, 20730097]
GSK3A (Glycogen synthase kinase-3 alpha) activates [this gene product] [CA1, Cui2007, PhosphoPoint, PhosphoSite, Wang; PMID 7798217, 12162494]
GSK3B (Glycogen synthase kinase-3 beta) inhibits (majority of sources) or activates [this gene product] [HPRD, HPRD-phos, PhosphoPoint, PhosphoSite, SIGNOR, SPIKE, Wang, iPTMnet, phosphoELM; PMID 12162494, 16568235]
KCNIP3 (Calsenilin) inhibits (majority of sources) or activates [this gene product] [CA1, Cui2007, HPRD, SPIKE, Wang; PMID 12198160, 16189514]
MAPK1 (Mitogen-activated protein kinase 1) activates [this gene product] [Cui2007, KEGG-MEDICUS, NCI-PID, Wang; PMID 15263086, 15466214]
MAPK11 (Mitogen-activated protein kinase 11) activates [this gene product] [KEGG-MEDICUS, NCI-PID, Wang; PMID 11335727, 11532940]
MAPK3 (Mitogen-activated protein kinase 3) activates [this gene product] [KEGG-MEDICUS, NCI-PID, Wang; PMID 15263086, 15466214]
PPP2CA (Serine/threonine-protein phosphatase 2A catalytic subunit alpha isoform) acts on [this gene product] [DEPOD; PMID 8065321, 8386317]
PPP2CB (Serine/threonine-protein phosphatase 2A catalytic subunit beta isoform) acts on [this gene product] [DEPOD; PMID 8065321, 8386317]
PPP2R5C (Serine/threonine-protein phosphatase 2A 56 kDa regulatory subunit gamma isoform) inhibits [this gene product] [CA1, Cui2007, Wang; PMID 8195196, 8386317]
PPP3R1 (Calcineurin subunit B type 1) inhibits [this gene product] [CA1; PMID 14697672, 8195196]
PTEN (Phosphatidylinositol 3,4,5-trisphosphate 3-phosphatase and dual-specificity protein phosphatase PTEN) inhibits [this gene product] [DEPOD, SIGNOR, Sparser; PMID 21385900, 30150605]
SMAD2 (SMAD family member 2) activates [this gene product] [SIGNOR, SignaLink3; PMID 9689110, 23331499]
SMAD4 (SMAD family member 4) activates [this gene product] [SignaLink3; PMID 23331499, 9689110]
CDK5 (Cyclin-dependent kinase 5) activates [this gene product] [SIGNOR; PMID 29742423]
CEBPB (CCAAT/enhancer-binding protein beta) activates [this gene product] [HPRD, SIGNOR; PMID 12773552]
DYRK1A (Dual specificity tyrosine-phosphorylation-regulated kinase 1A) acts on [this gene product] [HPRD, PhosphoPoint; PMID 15694837]
GNRHR (Gonadotropin-releasing hormone receptor) activates [this gene product] [SPIKE; PMID 12581877]
HNF1B (Hepatocyte nuclear factor 1-beta) activates [this gene product] [SIGNOR, SPIKE; PMID 9671480]
KAT5 (Histone acetyltransferase KAT5) inhibits [this gene product] [HPRD, Wang; PMID 10720489]
MECP2 (Methyl-CpG-binding protein 2) activates [this gene product] [SIGNOR; PMID 18511691]
PLCG1 (1-phosphatidylinositol 4,5-bisphosphate phosphodiesterase gamma-1) activates [this gene product] [NCI-PID, Wang; PMID 12367511]
PPP1CC (Serine/threonine-protein phosphatase PP1-gamma catalytic subunit) inhibits [this gene product] [CA1, Cui2007, Wang; PMID 8195196]
PPP2CA+PPP2R5A+PTPA complex activates [this gene product] [SPIKE; PMID 20730097]
PRKD1 (Serine/threonine-protein kinase D1) activates [this gene product] [HPRD, PhosphoSite, Sparser, Wang, phosphoELM; PMID 27515283]
PRKG2 (cGMP-dependent protein kinase 2) activates [this gene product] [CA1, Cui2007, Wang; PMID 10575022]
Signalling regulators without a cited paper, each inhibits [this gene product]: ASPH, ATXN3, PPP3CA, VIP [Wang]
Signalling regulators without a cited paper, each activates [this gene product]: CAMK1D, CAMK1G, MAPK12, MAPK13 [KEGG-MEDICUS, Wang]; CIITA [KEGG, Wang]; FGF2, GDNF, GFRA1, GRB2, IGF2, ILK, LYL1, MAML2, MAP3K1, MAPK8, MARK2, P2RX7, PIK3CA, PIK3R1, PRKAR1A, PRKAR1B, PRKAR2A, PRKAR2B, RET, RNF41, SHC1, SHC2, SHC3, SOS1, TNF, VRK1 [Wang]; MAP2K1, MAP2K2 [Cui2007, Wang]; PRKACA+PRKACB+PRKACG [KEGG-MEDICUS]; PRKACB [Cui2007, Reactome, Wang]; PRKACG, PRKX [Reactome, Wang]
Signalling regulators without a cited paper, each acts on [this gene product]: CAMKK1, CSNK2A1, MAP3K8, PRKCE, RSKR [HPRD, PhosphoSite, phosphoELM]; RPS6KA6 [HPRD, PhosphoSite, Reactome, phosphoELM]
CREM (cAMP-responsive element modulator) represses transcription of [this gene product] [ExTRI, NTNU.Curated, TRRUST, DoRothEA confidence D; PMID 11988318, 18784739, 9806361]
[this gene product] ([this gene product]) induces transcription of [this gene product] [ExTRI, NTNU.Curated, TFactS, TRRD, DoRothEA confidence D; PMID 11870072, 8886030]
NFKB1 complex represses transcription of [this gene product] [ExTRI, NTNU.Curated; PMID 10585438, 20137375]
NFKB1+NFKB2 complex represses transcription of [this gene product] [ExTRI, NTNU.Curated; PMID 10585438, 20137375]
NFKB1+REL complex represses transcription of [this gene product] [ExTRI, NTNU.Curated; PMID 10585438, 20137375]
NFKB1+RELA complex represses transcription of [this gene product] [ExTRI, NTNU.Curated; PMID 10585438, 20137375]
NFKB1+RELB complex represses transcription of [this gene product] [ExTRI, NTNU.Curated; PMID 10585438, 20137375]
NFKB2 complex represses transcription of [this gene product] [ExTRI, NTNU.Curated; PMID 10585438, 20137375]
NFKB2+REL complex represses transcription of [this gene product] [ExTRI, NTNU.Curated; PMID 10585438, 20137375]
NFKB2+RELA complex represses transcription of [this gene product] [ExTRI, NTNU.Curated; PMID 10585438, 20137375]
NFKB2+RELB complex represses transcription of [this gene product] [ExTRI, NTNU.Curated; PMID 10585438, 20137375]
REL complex represses transcription of [this gene product] [ExTRI, NTNU.Curated; PMID 10585438, 20137375]
RELA complex represses transcription of [this gene product] [ExTRI, NTNU.Curated; PMID 10585438, 20137375]
RELA+RELB complex represses transcription of [this gene product] [ExTRI, NTNU.Curated; PMID 10585438, 20137375]
RELB complex represses transcription of [this gene product] [ExTRI, NTNU.Curated; PMID 10585438, 20137375]
REL+RELA complex represses transcription of [this gene product] [ExTRI, NTNU.Curated; PMID 10585438, 20137375]
REL+RELB complex represses transcription of [this gene product] [ExTRI, NTNU.Curated; PMID 10585438, 20137375]
SP1 (Transcription factor Sp1) induces transcription of [this gene product] [ARACNe-GTEx, ExTRI, NTNU.Curated, TRRUST, DoRothEA confidence D; PMID 11870072, 17937658]
AR (Androgen receptor) regulates transcription of [this gene product] [HTRIdb; PMID 20610535]
ATF5 (Cyclic AMP-dependent transcription factor ATF-5) induces transcription of [this gene product] [TRRUST, DoRothEA confidence D; PMID 17140605]
CREBBP (Histone lysine acetyltransferase CREBBP) induces transcription of [this gene product] [TRRUST; PMID 19564345]
FGF23 (Fibroblast growth factor 23) regulates transcription of [this gene product] [ORegAnno; PMID 25752607]
FOXO4 (Forkhead box protein O4) induces transcription of [this gene product] [ExTRI, TRRUST, DoRothEA confidence D; PMID 20136501]
FOXP3 (Forkhead box protein P3) regulates transcription of [this gene product] [HTRIdb; PMID 20554955]
HOXA9 (Homeobox protein Hox-A9) induces transcription of [this gene product] [NTNU.Curated; PMID 19620287]
RELA (Transcription factor p65) represses transcription of [this gene product] [ExTRI, JASPAR, NTNU.Curated, ReMap, DoRothEA confidence C; PMID 20137375]
SRF (Serum response factor) represses transcription of [this gene product] [GEREDB, TRRUST, DoRothEA confidence D; PMID 1531519]
Transcription factors without a cited paper, each regulates transcription of [this gene product]: CEBPA [PAZAR, RegNetwork, TRED, DoRothEA confidence A]; FOS [KEGG, PAZAR, DoRothEA confidence D]
hsa-miR-200b-3p targets the mRNA of [this gene product] [miRTarBase; PMID 23543137, 23546867, 25825983]
hsa-miR-27b targets the mRNA of [this gene product] [miRTarBase; PMID 25825983, 27809310]
hsa-miR-34b;hsa-miR-34b* targets the mRNA of [this gene product] [miRTarBase; PMID 19258499, 19461653]
hsa-miR-433-3p targets the mRNA of [this gene product] [miRTarBase; PMID 26844702, 34004029]
hsa-miR-103a-3p targets the mRNA of [this gene product] [miRTarBase; PMID 20886090]
hsa-miR-1224-5p targets the mRNA of [this gene product] [ncRDeathDB; PMID 25648114]
hsa-miR-122a;hsa-miR-122 targets the mRNA of [this gene product] [miRTarBase; PMID 28337380]
hsa-miR-1290 targets the mRNA of [this gene product] [miRTarBase; PMID 32319530]
hsa-miR-134-5p targets the mRNA of [this gene product] [miRTarBase; PMID 31625272]
hsa-miR-150 targets the mRNA of [this gene product] [miRTarBase; PMID 27285761]
hsa-miR-181b-5p targets the mRNA of [this gene product] [miRTarBase; PMID 22539488]
hsa-miR-203a-3p targets the mRNA of [this gene product] [miRTarBase; PMID 21707582]
hsa-miR-204-5p targets the mRNA of [this gene product] [miRTarBase; PMID 27046651]
hsa-miR-22-3p targets the mRNA of [this gene product] [miRTarBase; PMID 32300145]
hsa-miR-221 targets the mRNA of [this gene product] [miRTarBase; PMID 32300145]
hsa-miR-26a-5p targets the mRNA of [this gene product] [miRTarBase; PMID 32300145]
hsa-miR-26b* targets the mRNA of [this gene product] [miRTarBase; PMID 38597450]
hsa-miR-27a targets the mRNA of [this gene product] [miRTarBase; PMID 32300145]
hsa-miR-33b targets the mRNA of [this gene product] [miRTarBase; PMID 23716591]
hsa-miR-34b-3p targets the mRNA of [this gene product] [miR2Disease, miRTarBase; PMID 24816316]
hsa-miR-582-5p targets the mRNA of [this gene product] [miRTarBase; PMID 26978739]
hsa-miR-9 targets the mRNA of [this gene product] [miRTarBase; PMID 23185366]
Phosphorylation at Ser98 by PRKD1 [PhosphoSite]
Phosphorylation at Thr100 by ATM [HPRD, KEA, PhosphoSite, SIGNOR; PMID 15073328]
Phosphorylation at Ser108 by CSNK1A1 [PhosphoSite]; CSNK2A1 [PhosphoSite]
Phosphorylation at Ser111 by ATM [HPRD, KEA, PhosphoSite, phosphoELM; PMID 15073328]; CSNK1A1 [HPRD, PhosphoSite, phosphoELM]; CSNK2A1 [HPRD, PhosphoSite, phosphoELM]
Phosphorylation at Ser114 by CSNK1A1 [PhosphoSite]
Phosphorylation at Ser121 by ATM [HPRD, KEA, PhosphoSite, phosphoELM; PMID 15073328, 16293623]; ATR [HPRD, KEA, PhosphoSite, phosphoELM; PMID 15073328, 16293623]
Phosphorylation at Ser129 by GSK3B [HPRD, KEA, PhosphoSite, SIGNOR, phosphoELM; PMID 12162494]; GSK3A [KEA; PMID 12162494]
Dephosphorylation at Ser133 by PTEN [DEPOD; PMID 21385900]
Phosphorylation at Ser133 by RPS6KA3 [HPRD, KEA, PhosphoSite, phosphoELM; PMID 11160957, 11175347, 8688081, 9687510, 9829964, 11018520, 11698596, 11909979, 11969286, 12235136, 12356771, 15733869, 17570479, 7958915, 8887554, 9528766]; DYRK3 [HPRD, KEA, PhosphoSite, phosphoELM; PMID 11018520, 11160957, 11175347, 11698596, 11909979, 11969286, 12235136, 12356771, 15733869, 7958915, 8688081, 8887554, 9528766, 9687510, 9829964]; MAPKAPK2 [HPRD, KEA, PhosphoSite, phosphoELM; PMID 11018520, 11160957, 11175347, 11698596, 11909979, 11969286, 12235136, 12356771, 15733869, 7958915, 8688081, 8887554, 9528766, 9687510, 9829964]; RPS6KA2 [HPRD, KEA, PhosphoSite, phosphoELM; PMID 11175347, 11698596, 8688081, 9687510, 9829964, 11018520, 11160957, 11909979, 11969286, 12235136, 12356771, 15733869, 7958915, 8887554, 9528766]; CAMK4 [HPRD, KEA, PhosphoSite, phosphoELM; PMID 11018520, 11160957, 11175347, 11698596, 11909979, 11969286, 12235136, 12356771, 15733869, 7958915, 8688081, 8887554, 9528766, 9687510, 9829964]; CAMK2A [KEA; PMID 11018520, 11160957, 11175347, 11698596, 11909979, 11969286, 12235136, 12356771, 15733869, 7958915, 8688081, 8887554, 9528766, 9687510, 9829964]; RPS6KA5 [HPRD, KEA, PhosphoSite, phosphoELM; PMID 11018520, 11909979, 9687510, 11160957, 11175347, 11698596, 11969286, 12235136, 12356771, 15733869, 7958915, 8688081, 8887554, 9528766, 9829964]; SGK1 [HPRD, KEA, PhosphoSite, phosphoELM; PMID 15733869, 11018520, 11160957, 11175347, 11698596, 11909979, 11969286, 12235136, 12356771, 7958915, 8688081, 8887554, 9528766, 9687510, 9829964]; AKT1 [HPRD, KEA, PhosphoSite, phosphoELM; PMID 11018520, 11160957, 11175347, 11698596, 11909979, 11969286, 12235136, 12356771, 15733869, 7958915, 8688081, 8887554, 9528766, 9687510, 9829964]; PRKACA [HPRD, KEA, PhosphoSite, phosphoELM; PMID 11018520, 11160957, 11175347, 11698596, 11909979, 11969286, 12235136, 12356771, 15733869, 7958915, 8688081, 8887554, 9528766, 9687510, 9829964]; PRKG1 [HPRD, KEA, PhosphoSite, phosphoELM; PMID 11018520, 11160957, 11175347, 11698596, 11909979, 11969286, 12235136, 12356771, 15733869, 7958915, 8688081, 8887554, 9528766, 9687510, 9829964]; RPS6KA1 [HPRD, KEA, PhosphoSite, phosphoELM; PMID 11018520, 11160957, 11175347, 11698596, 11909979, 11969286, 12235136, 12356771, 15733869, 7958915, 8688081, 8887554, 9528766, 9687510, 9829964]; RPS6KA4 [HPRD, KEA, PhosphoSite, phosphoELM; PMID 11018520, 11160957, 11175347, 11698596, 11909979, 11969286, 12235136, 12356771, 15733869, 7958915, 8688081, 8887554, 9528766, 9687510, 9829964]; SGK2 [HPRD, KEA, PhosphoSite, phosphoELM; PMID 11018520, 11160957, 11175347, 11698596, 11909979, 11969286, 12235136, 12356771, 15733869, 7958915, 8688081, 8887554, 9528766, 9687510, 9829964]; SGK3 [HPRD, KEA, PhosphoSite, phosphoELM; PMID 11018520, 11160957, 11175347, 11698596, 11909979, 11969286, 12235136, 12356771, 15733869, 7958915, 8688081, 8887554, 9528766, 9687510, 9829964]; CAMK2B [KEA; PMID 11018520, 11160957, 11175347, 11698596, 11909979, 11969286, 12235136, 12356771, 15733869, 7958915, 8688081, 8887554, 9528766, 9687510, 9829964]; CAMK2D [KEA; PMID 11018520, 11160957, 11175347, 11698596, 11909979, 11969286, 12235136, 12356771, 15733869, 7958915, 8688081, 8887554, 9528766, 9687510, 9829964]; CAMK2G [KEA; PMID 11018520, 11160957, 11175347, 11698596, 11909979, 11969286, 12235136, 12356771, 15733869, 7958915, 8688081, 8887554, 9528766, 9687510, 9829964]; MAPK14 [KEA; PMID 11018520, 11160957, 11175347, 11698596, 11909979, 11969286, 12235136, 12356771, 15733869, 7958915, 8688081, 8887554, 9528766, 9687510, 9829964]; CAMK1 [dbPTM; PMID 15733869, 7608156, 8065343, 9770464, 9829964]; TSSK4 [HPRD, KEA, PhosphoSite, phosphoELM; PMID 15964553]; ATM [HPRD, PhosphoSite, phosphoELM]; PRKD1 [HPRD, PhosphoSite, phosphoELM]; CAMKK1 [HPRD, PhosphoSite, phosphoELM]; MAP3K8 [HPRD, PhosphoSite, phosphoELM]; PRKCE [HPRD, PhosphoSite, phosphoELM]; RPS6KA6 [HPRD, PhosphoSite, phosphoELM]; RSKR [HPRD, PhosphoSite, phosphoELM]
Phosphorylation at Ser142 by CAMK2A [KEA, SIGNOR; PMID 7958915, 11013247, 11970864, 9668047]; CAMK2B [KEA; PMID 7958915]; CAMK2D [KEA; PMID 7958915]; CAMK2G [KEA; PMID 7958915]; CSNK1A1 [PhosphoSite]
Phosphorylation at Ser156 by CSNK1A1 [PhosphoSite]
Phosphorylation at Ser271 by HIPK2 [PhosphoSite, dbPTM; PMID 19690332, 20573984]
Binding partners, no direction known: ACP5 [KEGG]; ATF1 [HINT, HPRD, IntAct; PMID 20102225, 25609649, 1655749, 8384217]; ATF2 [InnateDB, Wang; PMID 18641343]; ATF6 [SPIKE; PMID 20936779]; ATF7IP [SPIKE; PMID 20936779]; BRCA1 [DOMINO, SPIKE; PMID 9926942, 16713569]; BRD10 [SPIKE; PMID 20936779]; CD40LG [KEGG]; CHD3 [HPRD, SPIKE; PMID 16169070]; CHD8 [SPIKE; PMID 20936779]; CPAP [KEGG]; [this gene product] [HINT, IntAct, Lit-BM-17, NetPath; PMID 20102225, 29733854, 35233453, 23661758, 25609649, 11123304]; CREB3 [ACSN, Wang; PMID 9829964]; CRTC1 [HuRI, IntAct, SPIKE; PMID 20936779, 32296183]; CTSK [KEGG]; CTSO [KEGG]; EDF1 [HPRD, SPIKE; PMID 10567391, 16189514]; EP300 [HINT, InnateDB, Lit-BM-17, SPIKE, Wang; PMID 11313407, 12665587, 17476304, 7870179, 10506141, 21212407, 21268077, 22787115]; ERG28 [HPRD, SPIKE; PMID 16169070]; FHL5 [HPRD, Lit-BM-17, SPIKE; PMID 11046156, 16713569]; GTF2A1 [SPIKE; PMID 20936779]; GTF2F2 [HPRD, SPIKE; PMID 8628277, 16189514]; HIPK3 [SPIKE; PMID 20936779]; HPS6 [HPRD, SPIKE; PMID 16169070]; HTT [HINT, SPIKE; PMID 18160048, 16713569]; ITGB3 [KEGG]; MEIS1 [HINT, IntAct; PMID 18160048, 20541704]; PIAS1 [SPIKE; PMID 20936779]; POGZ [SPIKE; PMID 20936779]; RAB1A [HPRD, SPIKE; PMID 16169070]
Binding partners, no direction known: RECQL5 [HPRD, SPIKE; PMID 16169070]; RNF111 [SPIKE; PMID 20936779]; SCYL1 [KEGG]; SLC31A1 [KEGG]; SREBF2 [SPIKE; PMID 20936779]; TOX4 [SPIKE; PMID 20936779]; UBE2I [SPIKE; PMID 20936779]; UGGT1 [KEGG]; VIM [HPRD, SPIKE; PMID 16169070]; ZHX1 [SPIKE; PMID 20936779]; ZMYM2 [SPIKE; PMID 20936779]; ZNF451 [SPIKE; PMID 20936779]

Intercellular roles and location: intracellular
SIGNOR pathways: AMPK Signaling; Adipogenesis; Dopaminergic Synapse; GABAergic synapse ; GLP-1 and GIP receptor signaling in PDAC; GPCR_CRC; GPCR_HCC; Glioblastoma Multiforme; Inhibition of Apoptosis; Malignant Melanoma; P38 Signaling; Thyroid Hormone Metabolism; WNT Signaling
NetPath pathways: Androgen receptor (AR); B cell receptor (BCR); Brain-derived neurotrophic factor (BDNF); Corticotropin-releasing hormone (CRH); Epidermal growth factor receptor (EGFR); Follicle-stimulating hormone (FSH); Gastrin; Ghrelin; Interleukin-11 (IL-11); Interleukin-2 (IL-2); Interleukin-3 (IL-3); Leptin; Oncostatin-M (OSM); Receptor activator of nuclear factor kappa-B ligand (RANKL); T Cell Receptor (TCR); Thyroid-stimulating hormone (TSH); Tumor necrosis factor (TNF) alpha
SignaLink pathways: Receptor tyrosine kinase; TGF; TNF pathway; WNT

Target: CREB1
Identifier: P16220
Protein name: Cyclic AMP-responsive element-binding protein 1